Ligand: SRIF-28
Type: peptide

Targets:
MRGPRX2 [MRGPRX2] (agonist; pEC50 5.4; human; PMID 23396314)
SST1 receptor [SSTR1] (agonist, full agonist; pKi 8.6-9.4; human; PMID 8769372, 9650799, 10598788, 9600011, 15333679, 7988476)
SST2 receptor [SSTR2] (agonist, full agonist; pKi 8.4-10.2; human; PMID 8769372, 9650799, 10598788, 15333679, 7988476, 9652348)
SST2 receptor [Sstr2] (agonist, full agonist; pKi 8.8; rat; PMID 9600011)
SST2 receptor [Sstr2] (agonist, full agonist; pIC50 9.0-9.5; mouse; PMID 9600011)
SST3 receptor [Sstr3] (agonist, full agonist; pKi 9.1; rat; PMID 9600011)
SST3 receptor [SSTR3] (agonist, full agonist; pKi 8.1-9.9; human; PMID 8769372, 9650799, 10598788, 9600011, 15333679, 7988476, 8097479)
SST3 receptor [Sstr3] (agonist, full agonist; pIC50 10.2; mouse; PMID 8100350)
SST4 receptor [SSTR4] (agonist, full agonist; pKi 8.1-9.2; human; PMID 8769372, 9650799, 10598788, 9600011, 15333679, 7988476)
SST5 receptor [SSTR5] (agonist, full agonist; pKi 9.2-10.3; human; PMID 8769372, 9650799, 10598788, 9600011, 15333679, 7988476, 9652348)
SST5 receptor [Sstr5] (agonist, full agonist; pKi 9.0; rat; PMID 9600011)
SST5 receptor [Sstr5] (agonist, full agonist; pKi 9.8-9.9; mouse; PMID 10818261)